One subsystem of Chang2010_Reduced_Kidney_FBA (BioModels MODEL1011080004), a genome-scale metabolic model of Homo sapiens: 14 reactions and 7 genes.

reaction | equation | compartment | EC | gene rule | PMID
CO2transport(diffusion),mitochondrial | CO2 [cytoplasm] <=> CO2 [mitochondrion] | several | - | - | -
phosphatetransporter,mitochondrial | H+ [cytoplasm] + Phosphate [cytoplasm] <=> H+ [mitochondrion] + Phosphate [mitochondrion] | several | - | (SLC25A3) or (SLC25A3) or (SLC25A3) or (SLC25A3) | -
O2transport(diffusion) | O2 [cytoplasm] <=> O2 [mitochondrion] | several | - | - | -
citratetransport,mitochondrial | Citrate [cytoplasm] + L-Malate [mitochondrion] <=> Citrate [mitochondrion] + L-Malate [cytoplasm] | several | - | SLC25A1 | -
L-prolinetransport,mitochondrial | L-Proline [cytoplasm] <=> L-Proline [mitochondrion] | several | - | - | -
L-glutamatereversibletransportviaprotonsymport,mitochondrial | L-Glutamate [mitochondrion] + H+ [mitochondrion] => L-Glutamate [cytoplasm] + H+ [cytoplasm] | several | - | SLC25A22 | -
acetatemitochondrialtransportviaprotonsymport | Acetate [cytoplasm] + H+ [cytoplasm] <=> Acetate [mitochondrion] + H+ [mitochondrion] | several | - | - | -
ADP/ATPtransporter,mitochondrial | ADP [cytoplasm] + ATP [mitochondrion] => ADP [mitochondrion] + ATP [cytoplasm] | several | 2.7.4.6 | (SLC25A4) or (SLC25A6) or (SLC25A5) | -
alpha-ketoglutarate/malatetransporter | 2-Oxoglutarate [cytoplasm] + L-Malate [mitochondrion] => 2-Oxoglutarate [mitochondrion] + L-Malate [cytoplasm] | several | - | SLC25A11 | -
acetaldehydemitochondrialdiffusion | Acetaldehyde [mitochondrion] <=> Acetaldehyde [cytoplasm] | several | - | - | -
superoxideaniontransportviadiffusion(mitochondria) | Superoxide anion [cytoplasm] <=> Superoxide anion [mitochondrion] | several | - | - | -
hydrogenperoxidemitochondrialtransport | Hydrogen peroxide [cytoplasm] <=> Hydrogen peroxide [mitochondrion] | several | - | - | -
25-hydroxyvitaminD3transportinmitochondria | 25-Hydroxyvitamin D3 [cytoplasm] => 25-Hydroxyvitamin D3 [mitochondrion] | several | - | - | -
25-hydroxyvitaminD3transportfrommitochondria | 25-Hydroxyvitamin D3 [mitochondrion] => 25-Hydroxyvitamin D3 [cytoplasm] | several | - | - | -

Subsystem: Transport, Mitochondrial